Regulon: NtcB regulon
Species: Synechococcus sp. JA-3-3Ab
Database: RegPrecise 3
Biological process: Nitrogen assimilation
Effector: Nitrite
Regulator family: LysR
Regulator locus tag: CYA_0984
Regulog: NtcB - Cyanobacteria
Regulator type: Transcription factor
Regulation mode: activator (repressor)
Size: 7 genes in 2 operons
Method: comparative genomics reconstruction; positions are relative to the first gene's start codon

Regulated operons:
Operon nirA-nrtA-nrtB-nrtC-nrtD
  Site: ATGACAAAACTGCAT at -101 (score 4.4)
  nirA (CYA_0612): ferredoxin--nitrite reductase
  nrtA (CYA_0613): nitrate/nitrite ABC transport system, substrate-binding protein
  nrtB (CYA_0614): nitrate/nitrite ABC transport system, permease protein
  nrtC (CYA_0615): nitrate/nitrite ABC transport system, ATP-binding protein
  nrtD (CYA_0616): nitrate/nitrite ABC transport system, ATP-binding protein
Operon psbL-psbJ
  Site: ATGCAGTTTATTCAA at -26 (score 4.2)
  psbL (CYA_2428): photosystem II protein L
  psbJ (CYA_2427): photosystem II protein J
